xyloglucan biosynthesis

Organisms with evidence: Arabidopsis thaliana
Source: MetaCyc

Identifier: PWY-5936
Pathway class: Polysaccharide Biosynthesis
Expected taxonomic range: Viridiplantae

Reactions in order:
1. UDP-α-D-glucose + a 1,4-β-D-glucan => a 1,4-β-D-glucan + UDP (EC 2.4.1.168; RXN-12419)
   enzyme: xyloglucan glycosyltransferase [Arabidopsis thaliana], encoded by CSLC4 (At3g28180); located in Golgi apparatus
2. a 1,4-β-D-glucan + UDP-α-D-xylose => a GXGG xylogulcan + UDP (EC 2.4.2.39; RXN-9461)
   enzyme: α-xylosyltransferase, gene not recorded (protein 1,4-β-D-xylan synthase)
   enzyme: xyloglucan 6-xylosyltransferase [Arabidopsis thaliana], encoded by XXT1 (At3g62720); located in Golgi apparatus
   enzyme: xyloglucan 6-xylosyltransferase [Arabidopsis thaliana], encoded by XXT2 (At4g02500)
3. a GXGG xylogulcan + 2 UDP-α-D-xylose => an XXXG xylogulcan + 2 UDP + 2 H+ (EC 2.4.2.39; RXN-12415)
   enzyme: xyloglucan 6-xylosyltransferase [Arabidopsis thaliana], encoded by XXT5 (At1g74380)
4. UDP-α-D-galactose + an XXXG xylogulcan => an XXLG xylogulcan + UDP (RXN-9462)
   enzyme: xyloglucan galactosyltransferase [Arabidopsis thaliana], encoded by KAM1 (At2g20370); located in Golgi apparatus
5. UDP-α-D-galactose + an XXLG xylogulcan => an XLLG xylogulcan + UDP (RXN-12418)
   no enzyme is linked to this step in the database
6. GDP-β-L-fucose + an XLLG xylogulcan => an XLFG xylogulcan + GDP + H+ (EC 2.4.1.-; RXN-9463)
   enzyme: xyloglucan α-1,2-fucosyltransferase [Arabidopsis thaliana], encoded by FUT1 (At2g03220); located in Golgi apparatus
   enzyme: α-1,2-fucosyltransferase, gene not recorded

Genes (6): CSLC4, XXT1, XXT2, XXT5, KAM1, FUT1
